UNC0642
Homo sapiens, Comparative Toxicogenomics Database, MeSH C000621860

UNC0642 results in decreased activity of protein:
- EHMT1, EHMT2 (PMID 24102134)

Interactions in context:
- UNC0642 inhibits the reaction [EGF protein results in increased expression of POU5F1 protein] (PMID 28787001)

Effects on cell and tissue processes:
- UNC0642 results in increased cell death, in Lung, Cell Line, Tumor (PMID 28787001)
- UNC0642 results in increased cell death, in A549 Cells (PMID 28787001)
- UNC0642 results in decreased cell population proliferation, in Prostate, Cell Line, Tumor (PMID 24102134)
- UNC0642 results in decreased cellular metabolic process, in Brain, Cell Line, Tumor (PMID 38172189)
- UNC0642 results in decreased cellular metabolic process, in Brain, Cell Line, Tumor, Spheroids, Cellular (PMID 38172189)
- UNC0642 results in decreased histone H3-K9 dimethylation, in Breast, Cell Line, Tumor (PMID 24102134)
- UNC0642 results in decreased histone H3-K9 dimethylation, in Bone and Bones, Cell Line, Tumor (PMID 24102134)
- UNC0642 results in decreased histone H3-K9 dimethylation, in Prostate, Cell Line, Tumor (PMID 24102134)
- UNC0642 results in decreased histone H3-K9 methylation, in Lung, Cell Line, Tumor (PMID 28787001)
